Candidate Homo sapiens genes, from OCR of the figure and alias matching: RFC2, RFC4, RFC3, CDK8, CTNNB1, CDH1, CDH2, HEY, BAX, GPX4

Caption: Roles of RFC subunits in different signaling pathways. RFC2 participates in the FOXO1 and PI3K/AKT signal pathways. RFC3 participates in the YAP1/TEAD1 and Wnt/β-catenin signal pathways. RFC4 participates in Notch1 signaling pathway. ↑, increase; ↓, decrease; RFC, replication factor C; FOXO1, Forkhead box protein O1; YAP1, yes-associated protein 1; TEAD, TEA domain family member 1; p-, phosphorylated; PARP, poly(ADP-ribose) polymerase; EMT, epithelial-mesenchymal transition GSK3β, glycogen synthase kinase-3 β; GPX4, glutathione peroxidase 4
Paper: Multiple roles of replication factor C family in pan-cancer (Review). Dan Luo, et al. Oncol Rep. 2025 Dec;54(6). PMC12512507, F4
Pathway figure: RFC subunits in different signaling pathways
